IMA5 (SGD:S000003752)
GO-CAM causal activity model. Organism: Saccharomyces cerevisiae S288C.

Annotated activities:
- IMA5 acts in disaccharide catabolic process [PMID 20562106]
- IMA5 has oligo-1,6-glucosidase activity [PMID 20471265]
Other statements:
- IMA5 has no recorded location [GO_REF:0000015]